Relations of Homo sapiens ATF1 in Comparative Toxicogenomics Database, through Pathway Commons
Pathway Commons computed the links between genes from records about chemicals. Many just mean that two genes share a chemical or a treatment in the cited papers.

ATF1 has its expression controlled by NOG [PMID 27188386].
ATF1 has its state changed by ACE [PMID 12164941, 14738173]; ADRB2 [PMID 12164941, 17369603]; ANXA1 [PMID 12164941, 21777521]; CAT [PMID 10899936, 12164941]; DUSP1 [PMID 12164941, 21911040]; EGF [PMID 12164941, 17805209]; FGF20 [PMID 12164941, 12360478]; GSTM2 [PMID 10905636, 12164941]; GSTM3 [PMID 10905636, 12164941]; HIF1A [PMID 12164941, 20042640]; HMOX1 [PMID 12164941, 19428335, 22155307]; HPGD [PMID 12164941, 19584167]; IL10 [PMID 7582491, 12164941, 12548226]; IL1A [PMID 8218930, 12164941, 15167967, 21513769]; IL1B [PMID 1515551, 7582491, 9266823, 11229466, 11854442, 12164941 and 25 more]; NOS2 [PMID 12164941, 21147091]; PDGFA [PMID 12164941, 19201774]; PLD1 [PMID 12164941, 17640750]; PLD2 [PMID 12164941, 17640750]; PTGER1 [PMID 22188298]; PTGES [PMID 12164941, 17369862, 19428335, 20042640]; PTGES2 [PMID 12164941]; PTGS1 [PMID 10231640, 10718109, 12164941, 14508638, 16894348, 17084486 and 1 more]; PTGS2 [PMID 7575673, 8621535, 8662662, 9266823, 9705326, 10231640 and 54 more]; SIRT1 [PMID 12164941, 20844277, 23257246].
ATF1 has its state changed by SOD2 [PMID 12164941, 14514642]; TNF [PMID 1515551, 1993070, 9576062, 12164941, 12743569, 15489888 and 9 more]; VEGFA [PMID 12164941, 21681689].
ATF1 is affected by (-)-anisomycin [PMID 12660819]; 2-(2-amino-3-methoxyphenyl)chromen-4-one [PMID 12660819]; 4-(N-nitrosomethylamino)-1-(3-pyridyl)butan-1-one [PMID 16671086]; Copper [PMID 15367699]; Gold [PMID 25523186]; Lactic Acid [PMID 30851411]; N(alpha)-methyl-L-tryptophan [PMID 31054353]; N-[2-(4-bromocinnamylamino)ethyl]isoquinoline-5-sulfonamide [PMID 12164941, 16671086, 22188298]; Resveratrol [PMID 20080969, 23452621]; SB 203580 [PMID 12660819]; Xamoterol [PMID 16671086]; arachidonic acid [PMID 20551291]; atenolol [PMID 16671086]; benzo[a]pyrene diol epoxide I [PMID 19150397, 20018196]; bucladesine [PMID 12164941]; cadmium dichloride [PMID 22521884, 27884605]; copper(II) oxide [PMID 22077320]; copper(II) sulfate [PMID 19549813]; curcumin [PMID 23452621]; cyclosporin A [PMID 25562108]; deoxynivalenol [PMID 22846391, 35307453]; dicrotophos [PMID 28302478]; dioxygen [PMID 18579531, 23452621]; disulfiram [PMID 15367699]; dorsomorphin [PMID 27188386].
ATF1 is affected by formaldehyde [PMID 22138297]; genistein [PMID 23452621]; gossypin [PMID 30536456]; hydrogen peroxide [PMID 18951874, 20302854]; ketoconazole [PMID 12164941]; mycophenolic acid [PMID 20302854]; paracetamol [PMID 21420995]; proanthocyanidin [PMID 26802905]; prostaglandin E2 [PMID 12164941, 22188298]; quercetin [PMID 20551291]; sodium arsenite [PMID 12660819, 14523996, 27884605, 28589171]; tebufenpyrad [PMID 33512557]; trichostatin A [PMID 24935251, 26272509, 27188386]; tyrphostin AG 1478 [PMID 16671086]; valproic acid [PMID 21427059, 22083351, 23179753, 24935251, 25979313, 27188386 and 1 more]; vorinostat [PMID 22083351].
ATF1 is in a complex with PTGS2.